A drug

Properties:
* Type: Peptide Monoclonal antibody
* Sequence: (A chain) QVQLVQSGAE VKKPGSSVKV SCKASGYSFT DYHIHWVRQA PGQGLEWMGV INPMYGTTDY NQRFKGRVTI TADESTSTAY MELSSLRSED TAVYYCARYD YFTGTGVYWG QGTLVTVSSA STKGPSVFPL APCSRSTSES TAALGCLVKD YFPEPVTVSW NSGALTSGVH TFPAVLQSSG LYSLSSVVTV PSSSLGTKTY TCNVDHKPSN TKVDKRVESK YGPPCPPCPA PEFLGGPSVF LFPPKPKDTL MISRTPEVTC VVVDVSQEDP EVQFNWYVDG VEVHNAKTKP REEQFNSTYR VVSVLTVLHQ DWLNGKEYKC KVSNKGLPSS IEKTISKAKG QPREPQVYTL PPSQEEMTKN QVSLTCLVKG FYPSDIAVEW ESNGQPENNY KTTPPVLDSD GSFFLYSRLT VDKSRWQEGN VFSCSVMHEA LHNHYTQKSL SLSLG (B chain) DIVMTQTPLS LSVTPGQPAS ISCRSSRSLV HSRGNTYLHW YLQKPGQSPQ LLIYKVSNRF IGVPDRFSGS GSGTDFTLKI SRVEAEDVGV YYCSQSTHLP FTFGQGTKLE IKRTVAAPSV FIFPPSDEQL KSGTASVVCL LNNFYPREAK VQWKVDNALQ SGNSQESVTE QDSKDSTYSL SSTLTLSKAD YEKHKVYACE VTHQGLSSPV TKSFNRGEC (Disulfide bridge: A22-A96, A133-B219, A146-A202, A225-A'225, A228-A'228, A260-A320, A366-A424, A'22-A'96, A'133-B'219, A'146-A'202, A'260-A'320, A'366-A'424, B23-B'93, B139-B199, B'23-B'93, B'139-B'199)

Efficacy:
* Antipsoriatic, Anti-IL-17A antibody

Diseases:
* Plaque psoriasis
* Psoriatic arthritis

Targets:
* IL17A

Pathways of the targets:
* Cytokine-cytokine receptor interaction (hsa04060)
* IL-17 signaling pathway (hsa04657)

Class:
* Immunological agent
* DG02019  Interleukin inhibitor

This drug is Ixekizumab (USAN).
KEGG drug D10071
Also called: Ixekizumab (genetical recombination) (JAN); Taltz (TN)

Classification:
* Anatomical Therapeutic Chemical (ATC) classification > L ANTINEOPLASTIC AND IMMUNOMODULATING AGENTS > L04 IMMUNOSUPPRESSANTS > L04A IMMUNOSUPPRESSANTS > L04AC Interleukin inhibitors > L04AC13 Ixekizumab
* USP drug classification > Immunological Agents > Immunological Agents, Other > Interleukin Blockers > Ixekizumab
* Therapeutic category of drugs in Japan > 3  Agents affecting metabolism > 39  Other agents affecting metabolism > 399  Miscellaneous > 3999  Others
* Drug groups > Immunological agent > DG02019  Interleukin inhibitor
* Drug classes > Immunological agent > DG02019  Interleukin inhibitor
* Target-based classification of drugs > Signaling molecules and receptors > Cytokines > Interleukins > IL17A
* New drug approvals in the USA [br08319.html] > New molecular entities and new therapeutic biological products
* New drug approvals in Europe [br08329.html] > European public assessment reports (EPAR) authorised medicine
* New drug approvals in Japan [br08318.html] > Drugs with new active ingredients
* New drug approvals in the USA, Europe and Japan [br08328.html] > Approval dates by FDA, EMA and PMDA

Comment:
* Treatment of autoimmune diseases
* Therapeutic category: 3999
* ATC code: L04AC13
* Product: D10071<JP/US>

Cross-references:
* CAS: 1143503-69-8
* PubChem: 135626791
